MNXR149193: deoxyhypusine synthase

Reaction: spermidine + [eIF5A-precursor]-lysine = H(+) + propane-1,3-diamine + [eIF5A-precursor]-deoxyhypusine
Mass and charge balanced.
Compounds:
- spermidine (MNXM124; chebi:57834), C7H22N3, charge 3, SMILES [NH3+]CCCC[NH2+]CCC[NH3+]
- [eIF5A-precursor]-lysine (MNXM17467; keggC:C07281), C7H13N3O2*2, charge 0, SMILES [*]NC(=O)[C@H](CCCCN)NC([*])=O
- H(+) (MNXM1; mnx:PROTON), H, charge 1, SMILES [H+]
- propane-1,3-diamine (MNXM350; chebi:57484), C3H12N2, charge 2, SMILES [NH3+]CCC[NH3+]
- [eIF5A-precursor]-deoxyhypusine (MNXM726756; sabiorkM:9396), C11H22N4O2*2, charge 0, SMILES [*]NC(=O)C(CCCCNCCCCN)NC([*])=O
EC numbers: 2.5.1.46 (deoxyhypusine synthase)

The same reaction in each source database:
- SABIO-RK 4937: Spermidine + [eIF5A-precursor]-lysine = 1,3-Diaminopropane + [eIF5A-precursor]-deoxyhypusine
